Relations of Homo sapiens DPF2 in PhosphoSitePlus, through Pathway Commons

DPF2 has its phosphorylation controlled by CDK2 [PMID 18452278, 18669648, 18847512, 19651622, 19664994, 19664995 and 18 more].